Organism: Homo sapiens
Source: CollecTRI2
Regulator class: DNA-binding transcription factor
Content: signed links from curated resources and from text mining of abstracts (ExTRI2); counts in brackets are statements of an increase or a decrease

Activated targets (10):
- IL1B (interleukin 1 beta): ExTRI2; PMID 36092707
- GCK (glucokinase): ExTRI2; PMID 21104068
- GCG (glucagon): ExTRI2; PMID 21104068
- BGLAP (bone gamma-carboxyglutamate protein): ExTRI2; PMID 23825702
- WNT3A (Wnt family member 3A): ExTRI2; PMID 31114073
- ISYNA1 (inositol-3-phosphate synthase 1): ExTRI2; PMID 36092707
- TNF (tumor necrosis factor): ExTRI2; PMID 36092707
- FOXO1 (forkhead box O1): ExTRI2; PMID 28341857
- SP7 (Sp7 transcription factor): ExTRI2; PMID 23825702
- VEGFA (vascular endothelial growth factor A): ExTRI2; PMID 31114073

Repressed targets (1):
- MITF (melanocyte inducing transcription factor): ExTRI2; PMID 27806375

Targets with no sign in the literature, given a positive sign by the database's default rules (3):
- INS (insulin): NTNU Curated; PMID 21104068
- PAX6 (paired box 6): ExTRI2; PMID 26739814
- SST (somatostatin): ExTRI2; PMID 15226305

Regulator: ALX3 (ALX homeobox 3)
